# Cadm4
Organism: Mus musculus
Protein name: Cell adhesion molecule 4

Receptors in cell-cell communication lists:
Cadm1 (Cell adhesion molecule 1): listed by ConnectomeDB2025; inferred from the human pair; PMID 30131958
Cadm2 (Cell adhesion molecule 2): listed by ConnectomeDB2025; inferred from the human pair; PMID 30131958
Cadm3 (Cell adhesion molecule 3): listed by ConnectomeDB2025; inferred from the human pair; PMID 30131958
Cadm4 (Cell adhesion molecule 4): listed by ConnectomeDB2025; inferred from the human pair; PMID 30131958
Itgb4 (Integrin beta-4): listed by NicheNet v1; predicted